Pathway figure: Reactive Oxygen Species in Metabolic and Inflammatory Signaling
Paper: Reactive Oxygen Species in Metabolic and Inflammatory Signaling. Steven J. Forrester, et al. Circ Res. ;122(6):877-902. PMC5926825, F1
Candidate Homo sapiens genes, from OCR of the figure and alias matching: STIM1, ATM, HIF1A, PDK1, TSC2, MTOR

Caption: Cytosolic ROS are formed most notably through NOX activity and influence metabolic processes including glycolysis and downstream oxidative phosphorylation, pentose phosphate pathway activity and autophagy. Please refer to the abbreviation table for full names of listed proteins.
